Pathway figure: cartoon illustrating the mechanisms by which deficiency of Adam15 leads to exaggerated COPD in mice
Paper: A disintegrin and metalloproteinase domain-15 Deficiency Leads to Exaggerated Cigarette Smoke-induced Chronic Obstructive Pulmonary Disease (COPD)-like Disease in Mice. Xiaoyun Wang, et al. Mucosal Immunol. ;14(2):342-356. PMC8422911, F10
Text mining of the figure suggests these Homo sapiens genes: ADAM15, MTOR, CXCR3, COPD
Text mining of the figure suggests these Mus musculus genes: Adam15, Mtor, Cxcr3, Mmp12

Caption: Exposing Adam15−/− mice to CS leads to a phlogistic pulmonary response characterized by increases in the number of innate and adaptive immune cells (alveolar macrophages [AMs], CD4+ lymphocytes, CD8+ lymphocytes and CD3-positive NKT cells) and reductions in leukocytes having anti-inflammatory activities (Foxp3+ T regulatory cells) in the lung, along with exaggerated emphysema development and small airway fibrosis. The results of studies of Adam15 bone marrow chimeras and Adam15−/− X Cd8−/− mice indicate that deficiency of Adam15 in leukocytes (especially CD8+ T cells) drives the increased emphysema development and small airway fibrosis observed in CS-exposed Adam15−/− mice. Likely, increased release of Mmp-12 and oxidants from the increased numbers of macrophages and the increased release of granzymes from the increased numbers of CD8+ T cells detected in the lungs of CS-exposed Adam15−/− mice contributed to their increased emphysema development. The exaggerated small airway fibrosis in CS-exposed Adam15−/− mice may be due to: 1) increased release of mediators from leukocytes and other cells that activate (myo)fibroblasts; and 2) Adam15 deficiency in (myo)fibroblasts increasing the survival and/or profibrotic activities of these cells in the small airways. Adam15 deficiency increases CS-induced pulmonary inflammation by several mechanisms. First, Adam15−/− CD8+ T cells (and macrophages) are protected from CS-induced activation of the mitochondrial apoptosis pathway and consequently accumulate in, and injure, the lung. Adam15 deficiency preserves mammalian target of rapamycin (mTOR) signaling in CD8+ T cells (and macrophages), leading to preserved expression of myeloid cell leukemia sequence-1 (Mcl-1) protein (an anti-apoptotic protein which binds to the mitochondrial membrane to prevent loss of mitochondrial membrane potential, mitochondrial release of cytochrome c and downstream caspase activation). The increased number of CD8+ T cells in lungs of Adam15−/− mice also promotes the survival of macrophages in the lung via Adam15−/− CD8+ T cells releasing increased quantities of Cxcl-10 (and possibly other ligands for Cxcr3) which bind to Cxcr3 on Adam15−/− macrophages to increase mTOR signaling in macrophages leading to increased macrophage survival and activation and release of Mmp-12, oxidants and other mediators that promote lung inflammation and destruction. Second, the accumulation of leukocytes leads to increased release of pro-inflammatory mediators that amplify pulmonary inflammation and destruction in Adam15−/− lungs. Third, lung levels of anti-inflammatory mediators, such as interleukin-10 (Il-10) are reduced in CS-exposed Adam15−/− lung, which may be due to the reduced numbers of Foxp3+ T regulatory cells (which are a source of Il-10) in their lungs. A reduced anti-inflammatory immune response likely contributes to the phlogistic environment that increases emphysema development and small airway fibrosis in CS-exposed Adam15−/− lungs.
